# Nordazepam
KEGG compound C07486
Also called: Desmethyldiazepam; 7-Chloro-1,3-dihydro-5-phenyl-2H-1,4-benzodiazepin-2-one

[Properties]
  Formula: C15H11ClN2O
  Exact mass: 270.0560
  Mol weight: 270.71

[Comment]
  Same as: D08283

[Cross-references]
  CAS: 1088-11-5
  PubChem: 9689
  NIKKAJI: J7.250H
